atp6v0a1b (ZFIN:ZDB-GENE-050522-215)
GO-CAM causal activity model. Organism: Danio rerio.

Annotated activities:
- atp6v0a1b acts causally upstream of or within cellular response to xenobiotic stimulus [PMID 18618001]